Reaction: CTP + 1,2-Diacyl-sn-glycerol 3-phosphate + H(+) = diphosphate + CDP-1,2-diacylglycerol
Mass and charge balanced.
Compounds:
- CTP (MNXM1103718; chebi:37563), C9H12N3O14P3, charge -4, SMILES NC1=NC(=O)N([C@@H]2O[C@H](COP(=O)([O-])OP(=O)([O-])OP(=O)([O-])[O-])[C@@H](O)[C@H]2O)C=C1
- 1,2-Diacyl-sn-glycerol 3-phosphate (MNXM1107827; sabiorkM:3006), C5H7O8P*2, charge 0, SMILES [*]C(=O)OCC(COP(=O)(O)O)OC([*])=O
- H(+) (MNXM1; mnx:PROTON), H, charge 1, SMILES [H+]
- diphosphate (MNXM11; chebi:33019), HO7P2, charge -3, SMILES [H]OP(=O)([O-])OP(=O)([O-])[O-]
- CDP-1,2-diacylglycerol (MNXM732255; sabiorkM:1322), C14H19N3O15P2*2, charge 0, SMILES [*]C(=O)OCC(COP(=O)(O)OP(=O)(O)OCC1OC(N2C=CC(N)=NC2=O)C(O)C1O)OC([*])=O

The same reaction in each source database:
- SABIO-RK: CTP + 1,2-Diacyl-sn-glycerol 3-phosphate = Diphosphate + CDP-1,2-diacylglycerol

Names: phosphatidate cytidylyltransferase
EC numbers: 2.7.7.41 (phosphatidate cytidylyltransferase)
Source identifiers: SABIO-RK 336
MetaNetX MNXR147426
